Organism: Lactobacillus plantarum WCFS1
Source: RegPrecise 3
Regulator type: Transcription factor
Regulation mode: repressor
Size: 4 genes in 2 operons
Method: comparative genomics reconstruction; positions are relative to the first gene's start codon

Regulated operons:
- mntC-mntB-mntA. Site: AAGTTAACTGCACCTAACAA at -82 (score 5.2). Genes: mntC (lp_1095): Manganese ABC transporter, permease protein; mntB (lp_1096): Manganese ABC transporter, ATP-binding protein; mntA (lp_1097): Manganese ABC transporter, substrate-binding protein.
- mntH. Site: TTTGTAGGCATACCTAAAAA at -98 (score 5.3). Genes: mntH (lp_2992): Manganese transport protein MntH.

Regulon: MntR regulon
Biological process: Manganese homeostasis
Effector: Manganese ion, (Mn2+)
Regulator family: DtxR
Regulator locus tag: lp_0996
Regulog: MntR - Lactobacillaceae
